Relations of Homo sapiens PPIF in Comparative Toxicogenomics Database, through Pathway Commons
This database curates links between chemicals and genes. Its gene-to-gene pairs are inferred by rule, often only because both genes are linked to the same chemical, so the cited papers may not show a direct effect.

PPIF changes the state of H2AX [PMID 31874198]; RPTOR [PMID 31874198].
PPIF controls consumption of Lasiocarpine [PMID 31874198]; aflatoxin B1 [PMID 31874198].
PPIF controls expression of AIFM1 [PMID 31874198]; SLC2A1 [PMID 31874198]; SLC2A3 [PMID 31874198].
PPIF has its expression controlled by CAMK2G [PMID 36207783]; NOG [PMID 27188386]; PIK3CA [PMID 20453058].
PPIF is affected by 1,1'-azobis(N,N-dimethylformamide) [PMID 26975474]; 1-chloro-2,4-dinitrobenzene [PMID 26975474]; 17beta-estradiol [PMID 19167446, 31614463]; 2,3,7,8-tetrachlorodibenzodioxine [PMID 20106945, 21215274]; 2-palmitoylglycerol [PMID 37199045]; 4-hydroxyphenyl retinamide [PMID 16671099]; AM-251 [PMID 16500647]; Arsenic Trioxide [PMID 26975474]; Bisphenol B [PMID 34186270]; Delta(9)-tetrahydrocannabinol [PMID 18454173]; Enterolactone [PMID 19167446]; LY294002 [PMID 12710931]; Lactic Acid [PMID 30851411]; N(alpha)-methyl-L-tryptophan [PMID 31054353]; N-methyl-4-phenylpyridinium; Resveratrol [PMID 19167446]; Zinc deficiency [PMID 18593933]; afimoxifene [PMID 21233418]; aflatoxin B1 [PMID 27153756]; albendazole [PMID 16861626]; all-trans-retinoic acid [PMID 23724009, 33167477]; amlodipine [PMID 36207783]; aristolochic acid A [PMID 33212167]; auranofin [PMID 26975474]; benzo[a]pyrene [PMID 14625279, 20064835, 20106945, 27901495].
PPIF is affected by bisphenol A [PMID 29275510, 32145629, 33670352, 37567409]; butanal [PMID 26079696]; cadmium atom [PMID 21120746, 21172416]; celastrol [PMID 17010675]; cilnidipine [PMID 36207783]; cisplatin [PMID 19561079]; copper(II) sulfate [PMID 19549813]; coumestrol [PMID 19167446]; crocidolite asbestos [PMID 25351596]; curcumin [PMID 17198877]; cyclosporin A [PMID 20106945, 25562108]; diquat [PMID 21172416]; dorsomorphin [PMID 27188386]; estrogen [PMID 21233418]; gedunin [PMID 17010675]; glycidyl methacrylate [PMID 36641056]; hydrogen peroxide [PMID 20044591, 26975474]; iohexol [PMID 36207783]; isotretinoin [PMID 20436886]; ivermectin [PMID 16861626, 32959892]; melphalan [PMID 22363485]; menadione [PMID 20044591]; methyl methanesulfonate [PMID 23649840]; methylarsonous acid [PMID 23487506]; methylparaben [PMID 31745603].
PPIF is affected by nifedipine [PMID 36207783]; ochratoxin A [PMID 33465424]; oleanolic acid [PMID 33465424]; paracetamol [PMID 25704631]; pentanal [PMID 26079696]; perfluorooctanoic acid [PMID 26879310, 35123991]; progesterone [PMID 18037150, 23012394]; silicon dioxide [PMID 25351596, 25895662]; sodium arsenite [PMID 28595984, 34032870]; sodium dodecyl sulfate [PMID 31734321]; sulforaphane [PMID 31838189]; trichostatin A [PMID 24935251]; triclosan [PMID 30510588]; urethane [PMID 28818685]; valproic acid [PMID 17292431, 23179753, 24383497, 24935251, 25979313, 26272509 and 2 more].